# 2,6-beta-fructan 6-levanbiohydrolase
EC 3.2.1.64
Class: Hydrolases > Glycosylases > Glycosidases, i.e. enzymes that hydrolyse O- and S-glycosyl compounds
Systematic name: (2->6)-beta-D-fructofuranan 6-(beta-D-fructosyl)-D-fructose-hydrolase
Also called: beta-2,6-fructan-6-levanbiohydrolase; 2,6-beta-D-fructan 6-levanbiohydrolase; levanbiose-producing levanase; 2,6-beta-D-fructan 6-beta-D-fructofuranosylfructohydrolase

Reaction:
  Hydrolysis of (2->6)-beta-D-fructofuranan, to remove successive disaccharide residues as levanbiose, i.e. 6-(beta-D-fructofuranosyl)-D-fructose, from the end of the chain

Reactions in KEGG:
  Levan + H2O <=> Levan + Levanbiose (R10784)

Pathways:
  Starch and sucrose metabolism (map00500)

Orthologs:
  levanbiose-producing levanase (lf2, K18775)

History:
  EC 3.2.1.64 created 1972, modified 2004

References:
  Avigad G and Zelikson R. Cleavage of fructans to levanbiose by a specific hydrolase. Bull Res Counc Isr 11:253-257 (1963)
  Saito K et al. Purification and characterization of 2,6-beta-D-fructan 6-levanbiohydrolase from Streptomyces exfoliatus F3-2. Appl Environ Microbiol 66:252-6 (2000) PMID:10618232
  Saito K et al. Molecular cloning of the gene for 2,6-beta-D-fructan 6-levanbiohydrolase from Streptomyces exfoliatus F3-2. FEMS Microbiol Lett 218:265-70 (2003) PMID:12586402
  Song EK et al. Cloning and characterization of a levanbiohydrolase from Microbacterium laevaniformans ATCC 15953. Gene 291:45-55 (2002) PMID:12095678
  Jung Kang E et al. Purification and characterization of a levanbiose-producing levanase from Pseudomonas sp. No. 43. Biotechnol Appl Biochem 29 ( Pt 3):263-8 (1999) PMID:10334957
